KHSRP (Homo sapiens): relations recorded in PhosphoSitePlus

KHSRP has its phosphorylation controlled by AKT1 [PMID 17177604, 19198587, 19690332, 23186163, 23749302, 23911959 and 3 more]; AKT2 [PMID 17177604, 19198587, 19690332, 23186163, 23749302, 23911959 and 3 more]; ATM [PMID 17525332, 18669648, 20068231, 21329876, 21406692, 21712546 and 9 more]; MAPK14 [PMID 16364914]; RPS6KB1 [PMID 35240233]; SRC [PMID 18698806, 20090780].